MNXR204958: reaction in the MetaNetX namespace

Reaction: diphosphate (MNXM11) + L-Glutamyl-tRNA(Glu) (MNXM1563992) + AMP (MNXM728294) = tRNA (Glu) (MNXM1564116) + ATP (MNXM3) + L-glutamate (MNXM741173)
Not balanced or not checked.

The same reaction in each source database:
- VMH GLUTRS: ATP + L-glutamate + tRNA (Glu) => Diphosphate + AMP + L-Glutamyl-tRNA(Glu)
